Complex: daf-37-daf-38 complex
Organism: Caenorhabditis elegans
Complex Portal accession: CPX-4628

G-protein coupled receptor complex, which mediates cAMP inhibition in response to dauer-inducing pheromones such as the ascaroside (2R)-5-oxohexan-2-yl 3,6-dideoxy-α-L-arabino-hexopyranoside (CHEBI:78812). Plays a role in controlling dauer formation.

Properties: daf-37 and daf-38 exist as homodimers, but form probable heterodimers in the presence of the ascaroside (2R)-5-oxohexan-2-yl 3,6-dideoxy-α-L-arabino-hexopyranoside dauer-inducing pheromone.

Gene Ontology: adenylate cyclase-activating G protein-coupled receptor signaling pathway (GO:0007189); G protein-coupled receptor activity (GO:0004930); G protein-coupled receptor complex (GO:0038039); regulation of dauer entry (GO:1905909); dauer larval development (GO:0040024)

Components:
1. daf-37 (G protein-coupled receptor daf-37, UniProt Q18321)
2. daf-38 (G protein-coupled receptor daf-38, UniProt Q9U320)

Ligands: (2R)-5-oxohexan-2-yl 3,6-dideoxy-α-L-arabino-hexopyranoside (CHEBI:78812)
Evidence: physical interaction evidence used in manual assertion (ECO:0000353); intact:EBI-22091858
References: PMID 22665789